MNXR186663: reaction in the MetaNetX namespace

Reaction: Noroxopluviine + Flavin + 2 H2O = 4'-O-methylnorbelladine + Reduced flavin + O2
Not balanced or not checked.
Compounds:
- Noroxopluviine (MNXM165027; chebi:182019), C16H17NO3, charge 0, SMILES COC1=CC2=C(C=C1O)CN1CCC3=CCC(=O)[C@@H]2[C@@H]31
- Flavin (MNXM729101; seedM:cpd11630), C12H9N4O2*, charge 0, SMILES [*]N1C2=CC(C)=C(C)C=C2N=C2C(=O)NC(=O)N=C21
- H2O (WATER; mnx:WATER), H2O, charge 0, SMILES [H]O[H]
- 4'-O-methylnorbelladine (MNXM4996; chebi:133993), C16H20NO3, charge 1, SMILES COC1=C(O)C=C(C[NH2+]CCC2=CC=C(O)C=C2)C=C1
- Reduced flavin (MNXM728242; seedM:cpd21035), C12H11N4O2*, charge 0, SMILES [*]N1C2=CC(C)=C(C)C=C2NC2C(=O)NC(=O)N=C21
- O2 (MNXM735438; chebi:15379), O2, charge 0, SMILES O=O

The same reaction in each source database:
- ModelSEED rxn46057: O2 + 4'-O-Methylnorbelladine + Reduced flavin = 2 H2O + H+ + Flavin + noroxopluviine
